Recon3D flux-consistent model: Taurine and hypotaurine metabolism
Organism: Homo sapiens
8 reactions and 6 genes.

1. Cysteine Oxidase, EC 1.13.11.20
   Oxygen + L-Cysteine => 2 H+ + 3-Sulfino-L-Alanine  (cytosol)
   Genes: CDO1
   Evidence: PMID 14514920

2. 3-Sulfino-L-Alanine Carboxy-Lyase, EC 4.1.1.15
   2 H+ + 3-Sulfino-L-Alanine => CO2 + Hypotaurine  (cytosol)
   Genes: CSAD or GAD1 or GAD2 or GAD1

3. Hypotaurine Oxidase
   Oxygen + 2 Hypotaurine => 2 Taurine  (cytosol)
   Evidence: PMID 15189131
   Note: SAB mechanism follows uncertain information in PMID 15189131

4. Taurine Transport (Sodium Symport) (Cytosol to Peroxisome)
   Sodium [cytosol] + Taurine [cytosol] <=> Taurine [peroxisome] + Sodium [peroxisome]
   Genes: SLC6A6
   Evidence: PMID 8010975

5. Hypotaurine:NAD+ Oxidoreductase, EC 1.8.1.3
   H2O + NAD+ + Hypotaurine <=> H+ + NADH + Taurine  (cytosol)
   Evidence: PMID 13979247, 16680556, 7295801

6. Cysteinesulfinic Acid Oxidase, EC 4.1.1.15
   Oxygen + 2 H+ + 2 3-Sulfino-L-Alanine => 2 L-Cysteic Acid  (cytosol)
   Note: as described in Bender (Nutritional biochmeistry of the vitamins, 2nd edition)  MM

7. 3-Sulfoalanine Carboxy-Lyase, EC 4.1.1.15
   H+ + L-Cysteic Acid => CO2 + Taurine  (cytosol)
   Genes: CSAD or GAD1 or GAD2 or GAD1

8. Cysteamine:Oxygen Oxidoreductase, EC 1.13.11.19
   Oxygen + Cysteamine => H+ + Hypotaurine  (cytosol)
   Genes: ADO
   Evidence: PMID 17153586, 17581819, 3657558